A biochemical reaction

Equation
(S)-Malate <=> Fumarate + H2O

Compounds
- H2O (C00001, H2O)
- Fumarate (C00122, C4H4O4)
- (S)-Malate (C00149, C4H6O5)

Substrate-product pairs
- Fumarate / (S)-Malate (RC00443)

Pathways
- Citrate cycle (TCA cycle) (map00020)
- Pyruvate metabolism (map00620)
- Other carbon fixation pathways (map00720)
- Metabolic pathways (map01100)
- Biosynthesis of secondary metabolites (map01110)
- Microbial metabolism in diverse environments (map01120)
- Carbon metabolism (map01200)

Modules
- Citrate cycle (TCA cycle, Krebs cycle) (M00009)
- Citrate cycle, second carbon oxidation, 2-oxoglutarate => oxaloacetate (M00011)
- Reductive citrate cycle (Arnon-Buchanan cycle) (M00173)
- Dicarboxylate-hydroxybutyrate cycle (M00374)
- 3-Hydroxypropionate bi-cycle (M00376)
- Incomplete reductive citrate cycle, acetyl-CoA => oxoglutarate (M00620)
- Methylcitrate cycle (M00982)

This reaction is (S)-malate hydro-lyase (fumarate-forming).
KEGG reaction R01082

Enzymes
- fumarate hydratase (EC 4.2.1.2)

Orthologs
- fumarate hydratase D (fumD, K01675): E. coli fumD
- fumarate hydratase, class I (fumA, fumB, K01676): E. coli fumA, fumB
- fumarate hydratase subunit alpha (fumA, K01677)
- fumarate hydratase subunit beta (fumB, K01678)
- fumarate hydratase, class II (fumC, FH, K01679): human FH; budding yeast FUM1; Arabidopsis FUM1, FUM2; E. coli fumC
- fumarate hydratase E (fumE, K01774): E. coli fumE

Cross-references
- RHEA: 12463
